MNXR113348: 2,4,6/3,5-pentahydroxycyclohexanone 2-isomerase

Reaction: scyllo-inosose (MNXM1102164) = scyllo-inosine (MNXM90317)
Mass and charge balanced.
Compounds:
- scyllo-inosose (MNXM1102164; chebi:17811), C6H10O6, charge 0, SMILES O=C1[C@@H](O)[C@H](O)[C@@H](O)[C@H](O)[C@H]1O
- scyllo-inosine (MNXM90317; chebi:50920), C6H10O6, charge 0, SMILES O=C1[C@H](O)[C@H](O)[C@@H](O)[C@H](O)[C@H]1O
EC numbers: 5.3.99.-; 5.3.99.11 (2-keto-myo-inositol isomerase)

The same reaction in each source database:
- KEGG R09952 (2,4,6/3,5-pentahydroxycyclohexanone 2-isomerase): 1-Keto-D-chiro-inositol <=> 2,4,6/3,5-Pentahydroxycyclohexanone
- MetaCyc RXN-14178: scyllo-inosose <=> 1-keto-D-chiro-inositol
- Rhea 25776: scyllo-inosose = scyllo-inosine
- ModelSEED rxn16799 (R09952; 2,4,6/3,5-pentahydroxycyclohexanone 2-isomerase): 1-Keto-D-chiro-inositol = 2-Inosose
